# ipsdienol synthase
KEGG ortholog K21069
Symbol: CYP9T2_3
EC: 1.14.14.31

[Reactions catalysed]
- Myrcene + [Reduced NADPH---hemoprotein reductase] + Oxygen <=> (R)-Ipsdienol + [Oxidized NADPH---hemoprotein reductase] + H2O (R11055)

[Pathways]
- Monoterpenoid biosynthesis (map00902)
- Biosynthesis of secondary metabolites (map01110)

[Functional classification]
- KEGG Orthology (KO) > Brite Hierarchies > Protein families: metabolism > Cytochrome P450
- Enzymes > 1. Oxidoreductases > 1.14  Acting on paired donors, with incorporation or reduction of molecular oxygen > 1.14.14  With reduced flavin or flavoprotein as one donor, and incorporation of one atom of oxygen into the other donor > 1.14.14.31  ipsdienol synthase
- Cytochrome P450 > Cytochrome P450, animal type > CYP9 family

[References]
- Sandstrom P et al. Functional expression of a bark beetle cytochrome P450 that hydroxylates myrcene to ipsdienol. Insect Biochem Mol Biol 36:835-45 (2006) PMID:17046597 [CYP9T2]
- Song M et al. Functional characterization of myrcene hydroxylases from two geographically distinct Ips pini populations. Insect Biochem Mol Biol 43:336-43 (2013) PMID:23376633 [CYP9T3]
